Asprosin in the Paraventricular Nucleus Induces Sympathetic Activation and Pressor Responses via cAMP-Dependent ROS Production
Asprosin in the Paraventricular Nucleus Induces Sympathetic Activation and Pressor Responses via cAMP-Dependent ROS Production. Xiao-Li Wang, et al. Int J Mol Sci. 2022 Oct;23(20):12595. PMC9604496, F7

Schematic diagram showing the effects of asprosin in the PVN on the sympathetic outflow and blood pressure in rats and its signaling pathway.
